# guanylate cyclase, other
KEGG ortholog K01769
EC: 4.6.1.2

## Reactions catalysed
GTP <=> 3',5'-Cyclic GMP + Diphosphate (R00434)

## Pathways
Purine metabolism (map00230)
Metabolic pathways (map01100)

## Functional classification
Enzymes > 4. Lyases > 4.6  Phosphorus-oxygen lyases > 4.6.1  Phosphorus-oxygen lyases (only sub-subclass identified to date) > 4.6.1.2  guanylate cyclase

## Genes in model organisms
Drosophila melanogaster (fruit fly): Gyc89Da, Gyc89Db, Gyc32E, Gyc88E, Gyc76C, CG42637
Caenorhabditis elegans (nematode): gcy-1, gcy-8, gcy-12, gcy-20, gcy-21, gcy-33, gcy-34, gcy-3, gcy-31, gcy-23, gcy-15, gcy-14, gcy-18, gcy-5

## Cross-references
GO: 0004383

## References
Langlais KK et al. Preliminary characterization of two atypical soluble guanylyl cyclases in the central and peripheral nervous system of Drosophila melanogaster. J Exp Biol 207:2323-38 (2004) doi:10.1242/jeb.01025
